Unassigned in Escherichia coli APEC O1
Subsystem of iAPECO1_1312, a genome-scale metabolic model of Escherichia coli APEC O1. It holds 27 reactions and 33 genes.

reaction | equation | compartment | EC | gene rule | PMID
Aconitate isomerase (spontaneous) | Trans-Aconitate ⇌ Cis-Aconitate | cytosol | 5.3.3.7 | none (spontaneous) | -
Trans-aconitate methyltransferase | Trans-Aconitate + S-Adenosyl-L-methionine → E-3-carboxy-2-pentenedioate 6-methyl ester + S-Adenosyl-L-homocysteine | cytosol | 2.1.1.144 | APECO1_RS08335 | -
Apolipoprotein N-acyltransferase (phosphatidylethanolamine, periplasm) | Applipoprotein + Phosphatidylethanolamine (dihexadecanoyl, n-C16:0) → 2-Acyl-sn-glycero-3-phosphoethanolamine (n-C16:0) + Lipoprotein | periplasm | - | APECO1_RS03160 and lpp | -
Apolipoprotein N-acyltransferase (phosphatidylglycerol, periplasm) | Applipoprotein + Phosphatidylglycerol (dihexadecanoyl, n-C16:0) → 2-Acyl-sn-glycero-3-phosphoglycerol (n-C16:0) + Lipoprotein | periplasm | - | APECO1_RS03160 and lpp | -
Catalase | 2 Hydrogen peroxide → 2 H2O + O2 | cytosol | 1.11.1.21, 1.11.1.6 | APECO1_RS09285 or APECO1_RS22500 | - Closed in the default model.
Carbamate kinase | ATP + CO2 + Ammonium ⇌ ADP + Carbamoyl phosphate + 2 H+ | cytosol | 2.7.2.2 | APECO1_RS02645 or APECO1_RS01725 or APECO1_RS16325 | -
Choline dehydrogenase | Choline + NAD+ → Betaine aldehyde + H+ + NADH | cytosol | 1.1.1.1 | APECO1_RS01665 | -
Betaine-aldehyde dehydrogenase | Betaine aldehyde + H2O + NAD+ → Glycine betaine + 2 H+ + NADH | cytosol | 1.2.1.8 | APECO1_RS01670 | -
Betaine-aldehyde dehydrogenase | Betaine aldehyde + H2O + NADP+ → Glycine betaine + 2 H+ + NADPH | cytosol | 1.2.1.8 | APECO1_RS01670 | -
Cyanide sulfurtransferase | Hydrogen cyanide + Thiosulfate → H+ + Sulfite + Thiocyanate | cytosol | 2.8.1.1 | APECO1_RS19580 | -
DsbC:glutathione thiotransferase | Protein disulfide isomerase II (oxidized) + 2 Reduced glutathione → Protein disulfide isomerase II (reduced) + Oxidized glutathione | periplasm | - | APECO1_RS16425 | -
DsbG:glutathione thiotransferase | Periplasmic disulfide isomerase/thiol-disulphide oxidase (oxidized) + 2 Reduced glutathione → Periplasmic disulfide isomerase/thiol-disulphide oxidase (reduced) + Oxidized glutathione | periplasm | - | APECO1_RS02945 | -
DsbA protein reoxidation reaction (aerobic) | Periplasmic protein disulfide isomerase I (reduced) [periplasm] + Ubiquinone-8 [cytosol] → Periplasmic protein disulfide isomerase I (oxidized) [periplasm] + Ubiquinol-8 [cytosol] | several | - | APECO1_RS22055 and APECO1_RS06260 | -
DsbA protein reoxidation reaction (anaerobic) | Periplasmic protein disulfide isomerase I (reduced) [periplasm] + Menaquinone 8 [cytosol] → Periplasmic protein disulfide isomerase I (oxidized) [periplasm] + Menaquinol 8 [cytosol] | several | - | APECO1_RS22055 and APECO1_RS06260 | -
DsbD reductase | Fused thiol:disulfide interchange protein (oxidized) + Reduced thioredoxin → Fused thiol:disulfide interchange protein (reduced) + Oxidized thioredoxin | cytosol | - | (APECO1_RS24075 and APECO1_RS14600) or (APECO1_RS24075 and trxA) | -
Flavodoxin reductase (NADPH) | 2 Flavodoxin semi oxidized + NADPH → 2 Flavodoxin reduced + H+ + NADP+ | cytosol | - | (APECO1_RS03335 and APECO1_RS22385) or (APECO1_RS16435 and APECO1_RS22385) | -
HCO3 equilibration reaction | CO2 + H2O ⇌ H+ + Bicarbonate | cytosol | 4.2.1.1 | APECO1_RS00690 | -
Glutaredoxin reductase | Glutaredoxin (oxidized) + 2 Reduced glutathione → Glutaredoxin (reduced) + Oxidized glutathione | cytosol | 1.8.4.2 | APECO1_RS05370 or grxC or APECO1_RS08875 or APECO1_RS04125 | -
Glutathione peridoxase | 2 Reduced glutathione + Hydrogen peroxide → Oxidized glutathione + 2 H2O | cytosol | 1.11.1.9 | APECO1_RS09180 | -
Oxamate transcarbamoylase | Oxalureate + Phosphate → Carbamoyl phosphate + Oxamate | cytosol | 2.1.3.5 | - | -
Selenophosphate synthase | ATP + H2O + Selenide → AMP + Phosphate + Selenophosphate | cytosol | 2.7.9.3 | APECO1_RS09445 | -
Superoxide dismutase | 2 H+ + 2 Superoxide anion → Hydrogen peroxide + O2 | cytosol | 1.15.1.1 | APECO1_RS22300 or APECO1_RS08885 | - Closed in the default model.
Superoxide dismutase | 2 H+ + 2 Superoxide anion → Hydrogen peroxide + O2 | periplasm | 1.15.1.1 | APECO1_RS08835 | - Closed in the default model.
Hydrogen peroxide reductase (thioredoxin) | Hydrogen peroxide + Reduced thioredoxin → 2 H2O + Oxidized thioredoxin | cytosol | 1.11.1.15, 1.11.1.16 | (APECO1_RS13880 and trxA) or (APECO1_RS13880 and APECO1_RS14600) or APECO1_RS09180 | -
Uricase | 2 H2O + O2 + Urate → Allantoin + CO2 + Hydrogen peroxide | cytosol | 1.7.3.3 | - | -
Flavodoxin reductase (NADPH) | Flavodoxin (oxidized) - obsolete + H+ + NADPH → Flavodoxin (reduced) - obsolete + NADP+ | cytosol | 1.19.1.1 | (APECO1_RS03335 and APECO1_RS22385) or (APECO1_RS16435 and APECO1_RS22385) | -
Phosphonate hydrogenase (periplasm) | H2O + Phosphonate → Hydrogen + Phosphate | periplasm | - | APECO1_RS01950 | -